Toll-like receptor (TLR) signalling and inhibition by viral proteins
Recent insights into the role of Toll-like receptors in viral infection. M Carty, et al. Clin Exp Immunol. 2010 Sep;161(3):397-406. PMC2962956, F1

Toll-like receptor (TLR) signalling and inhibition by viral proteins. Upon ligation of the TLRs with their respective ligands, TIR domain-containing adaptors are recruited to the receptors. MyD88 is the prototypical member of the group being utilized by all TLRs except TLR3, which utilizes TRIF only. TLR2 requires MAL along with MyD88 and TLR4 requires all four adapters, including TRAM, as a bridging adapter to TRIF. Adaptor recruitment leads to the activation of interleukin-1 receptor-associated kinase (IRAK4) and the phosphorylation of IRAK1. IRAK1 and IRAK2 signal to tumour necrosis factor (TNF) receptor-associated factor (TRAF)6, which leads to the activation of the transforming growth factor-β-activated kinase 1 (TAK)1-containing complex. This stimulates the kinase activity of the IκB kinase (IKK) complex and triggers the activation of NFκB, allowing its movement into the nucleus and the expression of proinflammatory cytokines. The pathway to IRF3 and IRF7 activation following TRIF stimulation from either TLR3 or TLR4 requires TRAF3 and the IKKε/TRAF family member-associated NF-κB activator-binding kinase 1 (TBK1) complex, resulting in type I IFN production. TLR7 and TLR9 activate the IRAK1/TRAF6 complex that stimulates IKKα phosphorylation and activation of IRF7, allowing the production of type I IFNs. A46R from the vaccinia virus associates with and inhibits all four adaptor proteins, MyD88, MAL, TRAM and TRIF. In contrast, A52R from vaccinia virus (VACV) binds to and inhibits IRAK2, while K7 inhibits DDX3, a component of the IKKε/TBK1 complex. The hepatitis C virus (HCV) protease NS3-4A cleaves and inactivates TRIF, while NS5A, also from HCV, sequesters MyD88.

Text mining of the figure suggests these Homo sapiens genes: TLR1, TLR2, TLR6, MAL, MYD88, TLR3, TLR7, TLR9, IRAK4, IRAK1, IRAK2, TRAF3, TAB3, TAB2, TBK1, IRF3, IRF7
Text mining of the figure suggests these Mus musculus genes: Tlr1, Tlr12, Tlr2, Tlr4, Tlr6, Mal, Myd88, Tlr3, Tlr7, Tlr9, Irak4, Irak1, Irak2, Traf3, Tab3, Tab2, Tbk1, Irf3, Irf7
